MNXR182505: 2.1.1.113-RXN.e

Reaction: S-adenosyl-L-homocysteine (MNXM1102167) + an N4-methylcytosine in DNA (MNXM739898) = S-adenosyl-L-methionine (MNXM1363767) + DNA cytosine (MNXM726893)
Not balanced or not checked.
EC numbers: 2.1.1.113 (site-specific DNA-methyltransferase (cytosine-N(4)-specific))

The same reaction in each source database:
- ModelSEED rxn37908 (2.1.1.113-RXN.e): S-Adenosyl-L-methionine + DNA cytosine = S-Adenosyl-homocysteine + DNA-N4-Methylcytosine
